Staphylococcus aureus N315 (BioModels MODEL2007150001): Biotin metabolism
Organism: Staphylococcus aureus
7 reactions and 6 genes.
The model assigns no subsystems; reactions are grouped by the KEGG pathway of their KEGG reaction, so a group may be only a fragment of its pathway.

- ATP + Pimelate + CoA <-> AMP + Diphosphate + 6-Carboxyhexanoyl-CoA in the cytosol. 6-Carboxyhyxanoate:CoA ligase (AMP-forming) (EC 6.2.1.14), encoded by SA2211.
- 6-Carboxyhexanoyl-CoA + L-Alanine <-> 8-Amino-7-oxononanoate + CoA + CO2 in the cytosol. 6-Carboxyhexanoyl-CoA:L-alanine C-carboxyhexanoyltransferase (EC 2.3.1.47), encoded by SA2212.
- S-Adenosyl-L-methionine + 8-Amino-7-oxononanoate <-> S-Adenosyl-4-methylthio-2-oxobutanoate + 7,8-Diaminononanoate in the cytosol. S-Adenosyl-L-methionine:8-amino-7-oxononanoate aminotransferase (EC 2.6.1.62), encoded by SA2214.
- ATP + 7,8-Diaminononanoate + CO2 <-> ADP + Orthophosphate + Dethiobiotin in the cytosol. 7,8-Diaminononanoate:carbon-dioxide cyclo-ligase (EC 6.3.3.3), encoded by SA2215.
- Dethiobiotin + Sulfur <-> Biotin in the cytosol. dethiobiotin:sulfur sulfurtransferase (EC 2.8.1.6), encoded by SA2213.
- Biotinyl-5'-AMP + Apo-[carboxylase] <-> AMP + Holo-[carboxylase] in the cytosol. Biotinyl-5'-AMP:apo-[carboxylase] ligase (AMP-forming) (EC 6.3.4.9, 6.3.4.10, 6.3.4.11, 6.3.4.15), encoded by SA1289.
- Biocytin + Peptide <-> Holo-[carboxylase] in the cytosol. R04869 (EC 3.4.-.-), no gene assigned.

Genes: SA2212, SA2214, SA2213, SA2211, SA2215, SA1289